Reaction: cephalexin (MNXM46059) + H2O (WATER) = Substituted beta-amino acid (MNXM740674)
Not balanced or not checked.

The same reaction in each source database:
- SABIO-RK: H2O + Cephalexin = Substituted beta-amino acid

Names: beta-lactamase
EC numbers: 3.5.2.6 (beta-lactamase)
Source identifiers: SABIO-RK 9726
MetaNetX MNXR133943
